Pathway figure: Cellular network and cell cycle
Paper: How can same-gene mutations promote both cancer and developmental disorders?. Ruth Nussinov, et al. Sci Adv. 2022 Jan;8(2):eabm2059. PMC8759737, F2

Caption: Schematic diagrams of the networks and cell cycles of a wild-type cell, a cancer cell, and a mutant embryonic brain cell. Constitutive potent activation of the proteins is via single or combination of mutations (red circle and explosion shape). Mutations in proteins associated with the transcription machinery and chromatin remodeling can lead to high expression levels of these (red circle) proteins in the type-specific cell. The level of expression of the protein, coupled with the potency of activation by the mutations, results in a large number of active molecules, leading to cancer or neurodevelopmental disorder phenotypes, respectively. The time window—germline (in neurodevelopmental disorders) or somatic (in cancer)—of the mutation and cell type (embryonic brain cell or dedifferentiated cell) distinguish between them. In addition, the expression levels of the nodes in the pathway that the signal flows through, controlled by the chromatin remodeling proteins, should not be low to permit the signal to transmit. In cancer, the resulting hyperactivated signaling can lead to OIS. In development, they can lead to premature senescence. In embryonic cells, cell cycle arrest due to the premature senescence alters phenotypic traits toward the developmental disorders, including RASopathies. Germline embryonic neurodevelopmental disorder mutations can increase the risk of cancer by coupling with emerging somatic mutations. G1, S, G2, and M are stages in the cell cycle. In both cancer and neurodevelopmental disorders, signaling levels are critical in determining the disease consequences, and these levels are the outcome of (i) mutation strengths, (ii) expression levels, (iii) cell type, and (iv) timing window.
